GDP-mannose biosynthetic process from mannose (Dmel)
Organism: Drosophila melanogaster
Type: Gene Ontology causal activity model
Copied from Reactome and extended the pathway
Gene products: Gmppa, Gmppb, Hex-A, Pmm2

Steps, upstream to downstream:
1. mannokinase activity, enabled by Hex-A [direct assay: PMID 6768723]
   D-mannopyranose => D-mannopyranose 6-phosphate(2-)
   occurs in: cytosol [GO_REF:0000024]
   part of: GDP-mannose biosynthetic process [GO_REF:0000111]
2. phosphomannomutase activity, enabled by Pmm2 [sequence similarity: GO_REF:0000024]
   D-mannopyranose 6-phosphate(2-) => alpha-D-mannose 1-phosphate
   occurs in: cytosol [GO_REF:0000024]
   part of: GDP-mannose biosynthetic process [GO_REF:0000024]
3. molecular sensor activity, enabled by Gmppa [sequence similarity: FB:FBrf0255270, GO_REF:0000024]
   occurs in: cytosol [GO_REF:0000111]
   part of: GDP-mannose biosynthetic process [GO_REF:0000024]
   small-molecule activator (+): GDP-alpha-D-mannose(2-)
   small-molecule inhibitor (-): GTP(4-)
   directly negatively regulates (-) step 4 (Gmppb mannose-1-phosphate guanylyltransferase (GTP) activity)
4. mannose-1-phosphate guanylyltransferase (GTP) activity, enabled by Gmppb [sequence similarity: GO_REF:0000024]
   alpha-D-mannose 1-phosphate => GDP-alpha-D-mannose(2-)
   occurs in: cytosol [GO_REF:0000024]
   part of: GDP-mannose biosynthetic process [GO_REF:0000024]